# serine/threonine kinase 24
Class: enzyme
Family: YSK subfamily
Genes: human STK24; mouse Stk24; rat Stk24

Ligands:
Approved drug: bosutinib (inhibitor, inhibition; pIC50 8.4; human; PMID 19039322)